SynGO synapse annotation of RHOG
GO-CAM causal activity model. Organism: Homo sapiens.
Rationale: Figure 6d: overexpression of constitutively active RhoG-Q61L in hippocampal neurons showed localization to dendrites and spines apposed to presynaptic terminals labeled by anti-synapsin1 (SYN1). Figure 6a-c: overexpression of EGFP wild type RhoG, a dominant negative EGFP-RhoG T17N, and a constitutively active EGFP-RhoG Q61L showed that activation of RhoG causes increased spine density and enlargement of the spine head. Figure 5d,e: shRNA knockdown of RhoG abolished dendritic spine formation in cultured hippocampal neurons. Figure 7: "To determine whether RhoG functions through ELMO1/Dock180/Rac in spine morphogenesis, we depleted ELMO1 in the context of the constitutively active RhoG-Q61L. As seen in Fig. 7, a and b, we were able to reverse the RhoG-Q61L phenotype by depleting ELMO1. In addition, overexpression of ELMO1 was able to rescue the defects caused by RhoG depletion (Fig. 7, c and d). Finally, RacN17 was able to reverse the phenotype induced by RhoG Q61L (Fig. 7, e and f). Taken together, these results argue that RhoG functions upstream of ELMO1/Dock180/Rac in spine morphogenesis.". Experimental description: M&M: "Neuronal Culture and Transfection - Hippocampal neuron cultures were prepared from embryonic day 19 rat embryos as described previously" Plasmids: "FLAG-Dock180, Dock180-ISP, RhoG, and ELMO constructs were kindly provided by Kodi Ravichandran and have been described previously (24, 25, 33)." "RhoG shRNA, 5'-gatccccCCACTGTGTTCGACAATTAttcaagagaTAATTGTCGAACACAGTGGtttttggaaa-3' (forward), 5'-agcttttccaaaaaCCACTGTGTTCGACAATTAtctcttgaaTAATTGTCGAACACAGTGGggg-3' (reverse). For generation of the Dock180 and RhoG rescue constructs, the following oligonucleotides were synthesized to make silent mutations in the constructs, rendering them resistant to the shRNAs: pCXN2-m2Venus-mtDock180, 5'-GAAGGGGCGATGAACAGTA-3' (residues 3416-3464); and pEGFP-C3-mtRhoG, 5'-CTACCGTGTTTGATAACTA-3' (residues 101-119)." We annotate against the overexpressed human protein.
Gene products: RHOG

Annotated activities:
1. activity of RHOG [RNAi, cell-based assay, confocal microscopy, over expression analysis: PMID 21900250]
   part of: regulation of postsynapse assembly (occurs in glutamatergic synapse (part of hippocampal formation)) [PMID 21900250]